Fabp1 (MGI:MGI:95479)
Organism: Mus musculus
Type: Gene Ontology causal activity model

Annotated activities:
- Fabp1 has chromatin binding [PMID 15522233]
- Fabp1 has fatty acid binding [PMID 10191295]
Other statements:
- Fabp1 (located in cytoplasm (part of jejunum)) [PMID 17272516]
- Fabp1 (located in cytoplasm (part of jejunum; part of enterocyte)) [PMID 16940177]
- Fabp1 (located in nucleus (part of jejunum)) [PMID 17272516]